Regulator: UBP2
Species: Saccharomyces cerevisiae S288C
Database: Saccharomyces Genome Database
Regulator gene: YOR124C, ubiquitin-specific protease UBP2

Activated targets (1):
- FZO1 (YBR179C), mitofusin: Western blot
